Reaction: hexadecanoyl-CoA + a [glycolipid] L-serine = CoA + O-hexadecanoyl-L-serine residue
Mass and charge balanced.
Compounds:
- hexadecanoyl-CoA (MNXM1106160; chebi:57379), C37H62N7O17P3S, charge -4, SMILES CCCCCCCCCCCCCCCC(=O)SCCNC(=O)CCNC(=O)[C@H](O)C(C)(C)COP(=O)([O-])OP(=O)([O-])OC[C@H]1O[C@@H](N2C=NC3=C2N=CN=C3N)[C@H](O)[C@@H]1OP(=O)([O-])[O-]
- a [glycolipid] L-serine (MNXM148750; metacycM:Glycoprotein-L-Serine), C3H5NO2*2, charge 0, SMILES [*]N[C@@H](CO)C([*])=O
- CoA (MNXM727276; chebi:57287), C21H32N7O16P3S, charge -4, SMILES CC(C)(COP(=O)([O-])OP(=O)([O-])OC[C@H]1O[C@@H](N2C=NC3=C2N=CN=C3N)[C@H](O)[C@@H]1OP(=O)([O-])[O-])[C@@H](O)C(=O)NCCC(=O)NCCS
- O-hexadecanoyl-L-serine residue (MNXM736826; chebi:140185), C19H35NO3*2, charge 0, SMILES [*]N[C@@H](COC(=O)CCCCCCCCCCCCCCC)C([*])=O

The same reaction in each source database:
- MetaCyc: palmitoyl-CoA + a [glycolipid] L-serine => a [protein]-O-palmitoyl-L-serine + coenzyme A

Names: glycoprotein O-fatty-acyltransferase
EC numbers: 2.3.1.142 (glycoprotein O-fatty-acyltransferase)
Source identifiers: MetaCyc GLYCOPROTEIN-O-FATTY-ACYLTRANSFERASE-RXN
MetaNetX MNXR115947
